Candidate Homo sapiens genes, from OCR of the figure and alias matching: SSB, ATM, ATR
Candidate Mus musculus genes, from OCR of the figure and alias matching: Ssb, Atm, Atr

Caption: Key elements in the DNA damage response (DDR) pathway. In case of double-strand breaks (DSB), the DNA damage sensor MRN complex recruits the protein kinase ATM which activates γH2AX at the damaged site. γH2AX connects to MDC1, and this complex amplifies the activity of the MRN complex which, in a positive feedback, amplifies the ATM activity and the dispersal of γH2AX along the chromosome. MDC1 and 53BP1 further mediates the activation of CHK2 which carries the signal to distant locations on the genome. For single-strand breaks (SSB), the protein kinase ATR is activated and amplified by the 9-1-1 complex and TOPBP1, which also mediates the activation of CHK1. The signaling pathway cascades toward the key factors p53 and CDC25. When the lesion is repaired, the DDR complexes are dismantled (, , ).
Paper: Genomic Instabilities, Cellular Senescence, and Aging: In Vitro, In Vivo and Aging-Like Human Syndromes. Gabriel Lidzbarsky, et al. Front Med (Lausanne). 2018;5:104. PMC5913290, F1
Pathway figure: Key elements in the DNA damage response (DDR) pathway
